EC 2.5.1.75: tRNA dimethylallyltransferase (part 2 of 2)

Reaction catalysed:
- adenosine(37) in tRNA + dimethylallyl diphosphate = N(6)-dimethylallyladenosine(37) in tRNA + diphosphate
Other names: IPP transferase; tRNA prenyltransferase
Comments:
- Formerly EC 2.5.1.8.
Class: Transferases (EC 2.-.-.-) > Transferring alkyl or aryl groups, other than methyl groups (EC 2.5.-.-) > Transferring alkyl or aryl groups, other than methyl groups (EC 2.5.1.-)
Rhea reactions: adenosine(37) in tRNA + dimethylallyl diphosphate = N(6)-dimethylallyladenosine(37) in tRNA + diphosphate (RHEA:26482)
Cofactors recorded on its proteins: Mg(2+) (788)

- Leptothrix cholodnii (strain ATCC 51168 / LMG 8142 / SP-6) (Leptothrix discophora (strain SP-6)): miaA (B1Y5G6)
- Leuconostoc citreum (strain KM20): miaA (B1MXL9)
- Leuconostoc mesenteroides subsp. mesenteroides (strain ATCC 8293 / DSM 20343 / BCRC 11652 / CCM 1803 / JCM 6124 / NCDO 523 / NBRC 100496 / NCIMB 8023 / NCTC 12954 / NRRL B-1118 / 37Y): miaA (Q03VI2)
- Levilactobacillus brevis (strain ATCC 367 / BCRC 12310 / CIP 105137 / JCM 1170 / LMG 11437 / NCIMB 947 / NCTC 947) (Lactobacillus brevis): miaA (Q03RP7)
- Ligilactobacillus salivarius (strain UCC118) (Lactobacillus salivarius): miaA (Q1WUH1)
- Limosilactobacillus fermentum (strain NBRC 3956 / LMG 18251) (Lactobacillus fermentum): miaA (B2GD80)
- Limosilactobacillus reuteri (strain DSM 20016) (Lactobacillus reuteri): miaA (A5VKT6)
- Limosilactobacillus reuteri subsp. reuteri (strain JCM 1112) (Lactobacillus reuteri): miaA (B2G870)
- Listeria innocua serovar 6a (strain ATCC BAA-680 / CLIP 11262): miaA (Q92C59)
- Listeria monocytogenes serotype 4a (strain HCC23): miaA (B8DG34)
- Listeria monocytogenes serotype 4b (strain CLIP80459): miaA (C1L2K1)
- Listeria monocytogenes serotype 4b (strain F2365): miaA (Q720C8)
- Listeria monocytogenes serovar 1/2a (strain ATCC BAA-679 / EGD-e): miaA (Q8Y7I3)
- Listeria welshimeri serovar 6b (strain ATCC 35897 / DSM 20650 / CCUG 15529 / CIP 8149 / NCTC 11857 / SLCC 5334 / V8): miaA (A0AI95)
- Lysinibacillus sphaericus (strain C3-41): miaA (B1HRH3)
- Macrococcoides caseolyticum (strain JCSC5402) (Macrococcus caseolyticus): miaA (B9EBJ1)
- Magnetococcus marinus (strain ATCC BAA-1437 / JCM 17883 / MC-1): miaA (A0L4B0)
- Malacoplasma penetrans (strain HF-2) (Mycoplasma penetrans): miaA (Q8CXQ5)
- Mannheimia succiniciproducens (strain KCTC 0769BP / MBEL55E): miaA (Q65SD6)
- Maricaulis maris (strain MCS10) (Caulobacter maris): miaA (Q0AN24)
- Maridesulfovibrio salexigens (strain ATCC 14822 / DSM 2638 / NCIMB 8403 / VKM B-1763) (Desulfovibrio salexigens): miaA (C6BXG0)
- Marinobacter nauticus (strain ATCC 700491 / DSM 11845 / VT8) (Marinobacter aquaeolei): miaA (A1U4C6)
- Marinomonas sp. (strain MWYL1): miaA (A6VYL7)
- Mesorhizobium japonicum (strain LMG 29417 / CECT 9101 / MAFF 303099) (Mesorhizobium loti (strain MAFF 303099)): miaA (Q98KJ4)
- Methylacidiphilum infernorum (isolate V4) (Methylokorus infernorum (strain V4)): miaA (B3DXP7)
- Methylibium petroleiphilum (strain ATCC BAA-1232 / LMG 22953 / PM1): miaA (A2SHF3)
- Methylobacillus flagellatus (strain ATCC 51484 / DSM 6875 / VKM B-1610 / KT): miaA (Q1H1I4)
- Methylobacterium nodulans (strain LMG 21967 / CNCM I-2342 / ORS 2060): miaA (B8IEX6)
- Methylobacterium radiotolerans (strain ATCC 27329 / DSM 1819 / JCM 2831 / NBRC 15690 / NCIMB 10815 / 0-1): miaA (B1M537)
- Methylobacterium sp. (strain 4-46): miaA (B0UPN1)
- Methylocella silvestris (strain DSM 15510 / CIP 108128 / LMG 27833 / NCIMB 13906 / BL2): miaA (B8EQB8)
- Methylococcus capsulatus (strain ATCC 33009 / NCIMB 11132 / Bath): miaA (Q607R4)
- Methylorubrum extorquens (strain CM4 / NCIMB 13688) (Methylobacterium extorquens): miaA (B7KQF6)
- Methylorubrum extorquens (strain PA1) (Methylobacterium extorquens): miaA (A9W640)
- Methylorubrum populi (strain ATCC BAA-705 / NCIMB 13946 / BJ001) (Methylobacterium populi): miaA (B1ZDL3)
- Microcystis aeruginosa (strain NIES-843 / IAM M-2473): miaA (B0JN42)
- Moorella thermoacetica (strain ATCC 39073 / JCM 9320): miaA (Q2RJG0)
- Mus musculus (Mouse): Trit1 (Q80UN9)
- Mycobacterium avium (strain 104): miaA (A0QIQ9)
- Mycobacterium bovis (strain ATCC BAA-935 / AF2122/97): miaA (P65353)
- Mycobacterium bovis (strain BCG / Pasteur 1173P2): miaA (A1KM65)
- Mycobacterium bovis (strain BCG / Tokyo 172 / ATCC 35737 / TMC 1019): miaA (C1AFI6)
- Mycobacterium leprae (strain Br4923): miaA (B8ZQU0)
- Mycobacterium leprae (strain TN): miaA (P46811)
- Mycobacterium marinum (strain ATCC BAA-535 / M): miaA1 (B2HGM7), miaA2 (B2HL15)
- Mycobacterium sp. (strain JLS): miaA (A3PYF8)
- Mycobacterium sp. (strain KMS): miaA (A1UEZ8)
- Mycobacterium sp. (strain MCS): miaA (Q1BA14)
- Mycobacterium tuberculosis (strain ATCC 25177 / H37Ra): miaA (A5U679)
- Mycobacterium tuberculosis (strain ATCC 25618 / H37Rv): miaA (P9WJW1)
- Mycobacterium tuberculosis (strain CDC 1551 / Oshkosh): miaA (P9WJW0)
- Mycobacterium ulcerans (strain Agy99): miaA1 (A0PT81), miaA2 (A0PTG1)
- Mycobacteroides abscessus (strain ATCC 19977 / DSM 44196 / CCUG 20993 / CIP 104536 / JCM 13569 / NCTC 13031 / TMC 1543 / L948) (Mycobacterium abscessus): miaA (B1MD01)
- Mycolicibacterium gilvum (strain PYR-GCK) (Mycobacterium gilvum (strain PYR-GCK)): miaA (A4TCN4)
- Mycolicibacterium paratuberculosis (strain ATCC BAA-968 / K-10) (Mycobacterium paratuberculosis): miaA (Q73W20)
- Mycolicibacterium smegmatis (strain ATCC 700084 / mc(2)155) (Mycobacterium smegmatis): miaA (A0QVX9)
- Mycolicibacterium vanbaalenii (strain DSM 7251 / JCM 13017 / BCRC 16820 / KCTC 9966 / NRRL B-24157 / PYR-1) (Mycobacterium vanbaalenii): miaA (A1T7U7)
- Mycoplasmoides gallisepticum (strain R(low / passage 15 / clone 2)) (Mycoplasma gallisepticum): miaA (Q7NBU2)
- Myxococcus xanthus (strain DK1622): miaA (Q1D607)
- Natranaerobius thermophilus (strain ATCC BAA-1301 / DSM 18059 / JW/NM-WN-LF): miaA (B2A3X9)
- Nautilia profundicola (strain ATCC BAA-1463 / DSM 18972 / AmH): miaA (B9L615)
- Neisseria gonorrhoeae (strain ATCC 700825 / FA 1090): miaA (Q5F852)
- Neisseria gonorrhoeae (strain NCCP11945): miaA (B4RL47)
- Neisseria meningitidis serogroup A / serotype 4A (strain DSM 15465 / Z2491): miaA (Q9JUU5)
- Neisseria meningitidis serogroup B (strain ATCC BAA-335 / MC58): miaA (Q9JZR0)
- Neisseria meningitidis serogroup C (strain 053442): miaA (A9M4D3)
- Neisseria meningitidis serogroup C / serotype 2a (strain ATCC 700532 / DSM 15464 / FAM18): miaA (A1KTK4)
- Nitratidesulfovibrio vulgaris (strain ATCC 29579 / DSM 644 / CCUG 34227 / NCIMB 8303 / VKM B-1760 / Hildenborough) (Desulfovibrio vulgaris): miaA (Q72BV1)
- Nitratidesulfovibrio vulgaris (strain DP4) (Desulfovibrio vulgaris): miaA (A1VDU9)
- Nitratidesulfovibrio vulgaris (strain DSM 19637 / Miyazaki F) (Desulfovibrio vulgaris): miaA (B8DNS7)
- Nitratiruptor sp. (strain SB155-2): miaA (A6Q1Q8)
- Nitrobacter hamburgensis (strain DSM 10229 / NCIMB 13809 / X14): miaA (Q1QJU5)
- Nitrobacter winogradskyi (strain ATCC 25391 / DSM 10237 / CIP 104748 / NCIMB 11846 / Nb-255): miaA (Q3SQ43)
- Nitrosococcus oceani (strain ATCC 19707 / BCRC 17464 / JCM 30415 / NCIMB 11848 / C-107): miaA (Q3J802)
- Nitrosomonas europaea (strain ATCC 19718 / CIP 103999 / KCTC 2705 / NBRC 14298): miaA (Q820J6)
- Nitrosomonas eutropha (strain DSM 101675 / C91 / Nm57): miaA (Q0AJ07)
- Nitrosospira multiformis (strain ATCC 25196 / NCIMB 11849 / C 71): miaA (Q2YCX0)
- Nocardia farcinica (strain IFM 10152): miaA (Q5YT12)
- Nocardioides sp. (strain ATCC BAA-499 / JS614): miaA (A1SNF6)
- Nostoc punctiforme (strain ATCC 29133 / PCC 73102): miaA (B2IY45)
- Nostoc sp. (strain PCC 7120 / SAG 25.82 / UTEX 2576): miaA (Q8YLN2)
- Novosphingobium aromaticivorans (strain ATCC 700278 / DSM 12444 / CCUG 56034 / CIP 105152 / NBRC 16084 / F199): miaA (Q2G626)
- Oceanobacillus iheyensis (strain DSM 14371 / CIP 107618 / JCM 11309 / KCTC 3954 / HTE831): miaA (Q8CXG5)
- Oenococcus oeni (strain ATCC BAA-331 / PSU-1): miaA (Q04FB0)
- Oleidesulfovibrio alaskensis (strain ATCC BAA-1058 / DSM 17464 / G20) (Desulfovibrio alaskensis): miaA (Q310R5)
- Onion yellows phytoplasma (strain OY-M): miaA (Q6YQU8)
- Opitutus terrae (strain DSM 11246 / JCM 15787 / PB90-1): miaA (B1ZT51)
- Orientia tsutsugamushi (strain Boryong) (Rickettsia tsutsugamushi): miaA (A5CDI3)
- Orientia tsutsugamushi (strain Ikeda) (Rickettsia tsutsugamushi): miaA (B3CUN6)
- Paenarthrobacter aurescens (strain TC1): miaA (A1R551)
- Parabacteroides distasonis (strain ATCC 8503 / DSM 20701 / CIP 104284 / JCM 5825 / NCTC 11152): miaA1 (A6L8Q7), miaA2 (A6LDS8)
- Paraburkholderia phymatum (strain DSM 17167 / CIP 108236 / LMG 21445 / STM815) (Burkholderia phymatum): miaA (B2JGD1)
- Paraburkholderia phytofirmans (strain DSM 17436 / LMG 22146 / PsJN) (Burkholderia phytofirmans): miaA (B2T068)
- Paraburkholderia xenovorans (strain LB400): miaA (Q145C5)
- Paracidovorax citrulli (strain AAC00-1) (Acidovorax citrulli): miaA (A1TLP7)
- Paracoccus denitrificans (strain Pd 1222): miaA (A1B964)
- Parafrankia sp. (strain EAN1pec): miaA (A8L6K0)
- Paramagnetospirillum magneticum (strain ATCC 700264 / AMB-1) (Magnetospirillum magneticum): miaA (Q2W1G5)
- Parasynechococcus marenigrum (strain WH8102): miaA (Q7TTX9)
- Parvibaculum lavamentivorans (strain DS-1 / DSM 13023 / NCIMB 13966): miaA (A7HVY9)
- Pasteurella multocida (strain Pm70): miaA (Q9CMC7)
- Pectobacterium atrosepticum (strain SCRI 1043 / ATCC BAA-672) (Erwinia carotovora subsp. atroseptica): miaA (Q6D066)
- Pectobacterium carotovorum subsp. carotovorum (strain PC1): miaA (C6DFJ8)
- Pediococcus pentosaceus (strain ATCC 25745 / CCUG 21536 / LMG 10740 / 183-1w): miaA (Q03G75)
- Pelagibacter ubique (strain HTCC1062): miaA (Q4FPN1)
- Pelobacter propionicus (strain DSM 2379 / NBRC 103807 / OttBd1): miaA1 (A1AT90), miaA2 (A1AU18)
- Pelodictyon phaeoclathratiforme (strain DSM 5477 / BU-1): miaA (B4SGR0)
- Pelotomaculum thermopropionicum (strain DSM 13744 / JCM 10971 / SI): miaA (A5D2K7)
- Petrotoga mobilis (strain DSM 10674 / SJ95): miaA (A9BHW9)
- Phenylobacterium zucineum (strain HLK1): miaA (B4RGS2)
- Phocaeicola vulgatus (strain ATCC 8482 / DSM 1447 / JCM 5826 / CCUG 4940 / NBRC 14291 / NCTC 11154) (Bacteroides vulgatus): miaA1 (A6KWL7), miaA2 (A6L683)
- Photobacterium profundum (strain SS9): miaA (Q6LM29)
- Photorhabdus laumondii subsp. laumondii (strain DSM 15139 / CIP 105565 / TT01) (Photorhabdus luminescens subsp. laumondii): miaA (Q7MAX8)
- Phytoplasma australiense: miaA (B1VAJ9)
- Phytoplasma mali (strain AT): miaA (B3R0E8)
- Picosynechococcus sp. (strain ATCC 27264 / PCC 7002 / PR-6) (Agmenellum quadruplicatum): miaA (B1XKE8)
- Polaromonas naphthalenivorans (strain CJ2): miaA (A1VLE3)
- Polaromonas sp. (strain JS666 / ATCC BAA-500): miaA (Q128B6)
- Polynucleobacter asymbioticus (strain DSM 18221 / CIP 109841 / QLW-P1DMWA-1) (Polynucleobacter necessarius subsp. asymbioticus): miaA (A4SZQ9)
- Polynucleobacter necessarius subsp. necessarius (strain STIR1): miaA (B1XRT3)
- Porphyromonas gingivalis (strain ATCC 33277 / DSM 20709 / CIP 103683 / JCM 12257 / NCTC 11834 / 2561): miaA1 (B2RKS4), miaA2 (B2RLA0)
- Porphyromonas gingivalis (strain ATCC BAA-308 / W83): miaA1 (Q7MAW8), miaA2 (Q7MAW6)
- Prochlorococcus marinus (strain AS9601): miaA (A2BTL7)
- Prochlorococcus marinus (strain MIT 9211): miaA (A9BD80)
- Prochlorococcus marinus (strain MIT 9215): miaA (A8G7E1)
- Prochlorococcus marinus (strain MIT 9301): miaA (A3PFC4)
- Prochlorococcus marinus (strain MIT 9303): miaA (A2C601)
- Prochlorococcus marinus (strain MIT 9312): miaA (Q318A6)
- Prochlorococcus marinus (strain MIT 9313): miaA (Q7TV75)
- Prochlorococcus marinus (strain MIT 9515): miaA (A2BZ20)
- Prochlorococcus marinus (strain NATL1A): miaA (A2C585)
- Prochlorococcus marinus (strain NATL2A): miaA (Q46IH4)
- Prochlorococcus marinus (strain SARG / CCMP1375 / SS120): miaA (Q7TV89)
- Prochlorococcus marinus subsp. pastoris (strain CCMP1986 / NIES-2087 / MED4): miaA (Q7TU25)
- Proteus mirabilis (strain HI4320): miaA (B4F265)
- Protochlamydia amoebophila (strain UWE25): miaA (Q6MBT2)
- Pseudarthrobacter chlorophenolicus (strain ATCC 700700 / DSM 12829 / CIP 107037 / JCM 12360 / KCTC 9906 / NCIMB 13794 / A6) (Arthrobacter chlorophenolicus): miaA (B8HG92)
- Pseudoalteromonas atlantica (strain T6c / ATCC BAA-1087): miaA (Q15NR1)
- Pseudoalteromonas translucida (strain TAC 125): miaA (Q3IDT9)
- Pseudomonas aeruginosa (strain ATCC 15692 / DSM 22644 / CIP 104116 / JCM 14847 / LMG 12228 / 1C / PRS 101 / PAO1): miaA (Q9HUL9)
- Pseudomonas aeruginosa (strain LESB58): miaA (B7V208)
- Pseudomonas aeruginosa (strain UCBPP-PA14): miaA (Q02F73)
- Pseudomonas entomophila (strain DSM 28517 / CCUG 61470 / CECT 7985 / L48): miaA (Q1I448)
- Pseudomonas fluorescens (strain ATCC BAA-477 / NRRL B-23932 / Pf-5): miaA (Q4KJ74)
- Pseudomonas fluorescens (strain Pf0-1): miaA (Q3KIZ0)
- Pseudomonas fluorescens (strain SBW25): miaA (C3KDW2)
- Pseudomonas paraeruginosa (strain DSM 24068 / PA7) (Pseudomonas aeruginosa (strain PA7)): miaA (A6VD58)
- Pseudomonas putida (Arthrobacter siderocapsulatus): miaA (O30762)
- Pseudomonas putida (strain ATCC 47054 / DSM 6125 / CFBP 8728 / NCIMB 11950 / KT2440): miaA (Q88DD2)
- Pseudomonas putida (strain ATCC 700007 / DSM 6899 / JCM 31910 / BCRC 17059 / LMG 24140 / F1): miaA (A5W9T1)
- Pseudomonas putida (strain GB-1): miaA (B0KKZ6)
- Pseudomonas putida (strain W619): miaA (B1JAD5)
- Pseudomonas savastanoi pv. phaseolicola (strain 1448A / Race 6) (Pseudomonas syringae pv. phaseolicola (strain 1448A / Race 6)): miaA (Q48P03)
- Pseudomonas syringae pv. syringae (strain B728a): miaA (Q4ZYY1)
- Pseudomonas syringae pv. tomato (strain ATCC BAA-871 / DC3000): miaA (Q87VJ3)
- Pseudothermotoga lettingae (strain ATCC BAA-301 / DSM 14385 / NBRC 107922 / TMO) (Thermotoga lettingae): miaA (A8F5B3)
- Psychrobacter arcticus (strain DSM 17307 / VKM B-2377 / 273-4): miaA (Q4FT85)
- Psychrobacter cryohalolentis (strain ATCC BAA-1226 / DSM 17306 / VKM B-2378 / K5): miaA (Q1QAN0)
- Psychrobacter sp. (strain PRwf-1): miaA (A5WDN1)
- Psychromonas ingrahamii (strain DSM 17664 / CCUG 51855 / 37): miaA (A1SZL1)
- Ralstonia nicotianae (strain ATCC BAA-1114 / GMI1000) (Ralstonia solanacearum): miaA (Q8XWB0)
- Ralstonia pickettii (strain 12J): miaA (B2UBL0)
- Renibacterium salmoninarum (strain ATCC 33209 / DSM 20767 / JCM 11484 / NBRC 15589 / NCIMB 2235): miaA (A9WQ48)
- Rhizobium etli (strain ATCC 51251 / DSM 11541 / JCM 21823 / NBRC 15573 / CFN 42): miaA (Q2K6H4)
- Rhizobium etli (strain CIAT 652): miaA (B3PTP8)
- Rhizobium johnstonii (strain DSM 114642 / LMG 32736 / 3841) (Rhizobium leguminosarum bv. viciae): miaA (Q1ME89)
- Rhizobium leguminosarum bv. trifolii (strain WSM2304): miaA (B5ZVU9)
- Rhizobium meliloti (strain 1021) (Ensifer meliloti) (Sinorhizobium meliloti): miaA (Q92NR2)
- Rhizobium rhizogenes (strain K84 / ATCC BAA-868) (Agrobacterium radiobacter): miaA (B9JGK2)
- Rhizorhabdus wittichii (strain DSM 6014 / CCUG 31198 / JCM 15750 / NBRC 105917 / EY 4224 / RW1) (Sphingomonas wittichii): miaA (A5V3W0)
- Rhodococcus jostii (strain RHA1): miaA (Q0S1N9)
- Rhodopirellula baltica (strain DSM 10527 / NCIMB 13988 / SH1): miaA (Q7TU09)
- Rhodopseudomonas palustris (strain ATCC BAA-98 / CGA009): miaA (Q6N874)
- Rhodopseudomonas palustris (strain BisA53): miaA (Q07PK4)
- Rhodopseudomonas palustris (strain BisB18): miaA (Q211Y8)
- Rhodopseudomonas palustris (strain BisB5): miaA (Q139A7)
- Rhodopseudomonas palustris (strain HaA2): miaA (Q2IUR8)
- Rhodopseudomonas palustris (strain TIE-1): miaA (B3QCV7)
- Rhodospirillum centenum (strain ATCC 51521 / SW): miaA (B6ITS0)
- Rhodospirillum rubrum (strain ATCC 11170 / ATH 1.1.1 / DSM 467 / LMG 4362 / NCIMB 8255 / S1): miaA (Q2RX74)
- Rickettsia akari (strain Hartford): miaA (A8GNL2)
- Rickettsia bellii (strain OSU 85-389): miaA (A8GWV8)
- Rickettsia bellii (strain RML369-C): miaA (Q1RIF4)
- Rickettsia canadensis (strain McKiel): miaA (A8EYU8)
- Rickettsia conorii (strain ATCC VR-613 / Malish 7): miaA (Q92HW4)
- Rickettsia felis (strain ATCC VR-1525 / URRWXCal2) (Rickettsia azadi): miaA (Q4ULK8)
- Rickettsia massiliae (strain Mtu5): miaA (A8F1N7)
- Rickettsia prowazekii (strain Madrid E): miaA (Q9ZD37)
- Rickettsia rickettsii (strain Iowa): miaA (B0BXQ1)
- Rickettsia rickettsii (strain Sheila Smith): miaA (A8GS87)
- Rickettsia typhi (strain ATCC VR-144 / Wilmington): miaA (Q68WM5)
- Rippkaea orientalis (strain PCC 8801 / RF-1) (Cyanothece sp. (strain PCC 8801)): miaA (B7K612)
- Roseiflexus castenholzii (strain DSM 13941 / HLO8): miaA (A7NRZ0)
- Roseiflexus sp. (strain RS-1): miaA (A5UYJ2)
- Roseobacter denitrificans (strain ATCC 33942 / OCh 114) (Erythrobacter sp. (strain OCh 114)) (Roseobacter denitrificans): miaA (Q166F7)
- Rubrobacter xylanophilus (strain DSM 9941 / JCM 11954 / NBRC 16129 / PRD-1): miaA (Q1AW38)
- Ruegeria pomeroyi (strain ATCC 700808 / DSM 15171 / DSS-3) (Silicibacter pomeroyi): miaA (Q5LSV5)
- Ruegeria sp. (strain TM1040) (Silicibacter sp.): miaA (Q1GGR8)
- Ruthia magnifica subsp. Calyptogena magnifica: miaA (A1AX35)
- Saccharomyces cerevisiae (strain ATCC 204508 / S288c) (Baker's yeast): MOD5 (P07884)
- Saccharophagus degradans (strain 2-40 / ATCC 43961 / DSM 17024): miaA (Q21HA1)
- Saccharopolyspora erythraea (strain ATCC 11635 / DSM 40517 / JCM 4748 / NBRC 13426 / NCIMB 8594 / NRRL 2338): miaA (A4FAJ5)
- Salinibacter ruber (strain DSM 13855 / M31): miaA (Q2S2F9)
- Salinispora arenicola (strain CNS-205): miaA (A8M7W9)
- Salinispora tropica (strain ATCC BAA-916 / DSM 44818 / JCM 13857 / NBRC 105044 / CNB-440): miaA (A4X4W1)
- Salmonella agona (strain SL483): miaA (B5F386)
- Salmonella arizonae (strain ATCC BAA-731 / CDC346-86 / RSK2980): miaA (A9MFP1)
- Salmonella choleraesuis (strain SC-B67): miaA (Q57GM0)
- Salmonella dublin (strain CT_02021853): miaA (B5FRM7)
- Salmonella enteritidis PT4 (strain P125109): miaA (B5R0N8)
- Salmonella gallinarum (strain 287/91 / NCTC 13346): miaA (B5R9B8)
- Salmonella heidelberg (strain SL476): miaA (B4TFA5)
- Salmonella newport (strain SL254): miaA (B4T2R6)
- Salmonella paratyphi A (strain AKU_12601): miaA (B5BKI0)
- Salmonella paratyphi A (strain ATCC 9150 / SARB42): miaA (Q5PL48)
- Salmonella paratyphi B (strain ATCC BAA-1250 / SPB7): miaA (A9N4Y5)
- Salmonella paratyphi C (strain RKS4594): miaA (C0Q6C8)
- Salmonella schwarzengrund (strain CVM19633): miaA (B4TSF1)
- Salmonella typhi: miaA (Q8Z186)
- Salmonella typhimurium (strain LT2 / SGSC1412 / ATCC 700720): miaA (P37724)
- Schizosaccharomyces pombe (strain 972 / ATCC 24843) (Fission yeast): tit1 (Q9UT75)
- Serratia proteamaculans (strain 568): miaA (A8G8U8)
- Shewanella amazonensis (strain ATCC BAA-1098 / SB2B): miaA (A1SA22)
- Shewanella baltica (strain OS155 / ATCC BAA-1091): miaA (A3D023)
- Shewanella baltica (strain OS185): miaA (A6WSV3)
- Shewanella baltica (strain OS195): miaA (A9L3W0)
- Shewanella baltica (strain OS223): miaA (B8ECA4)
- Shewanella denitrificans (strain OS217 / ATCC BAA-1090 / DSM 15013): miaA (Q12J94)
- Shewanella frigidimarina (strain NCIMB 400): miaA (Q07XW6)
- Shewanella halifaxensis (strain HAW-EB4): miaA (B0TU65)
- Shewanella loihica (strain ATCC BAA-1088 / PV-4): miaA (A3QAD9)
- Shewanella oneidensis (strain ATCC 700550 / JCM 31522 / CIP 106686 / LMG 19005 / NCIMB 14063 / MR-1): miaA (Q8CX50)
- Shewanella pealeana (strain ATCC 700345 / ANG-SQ1): miaA (A8H8G7)
- Shewanella piezotolerans (strain WP3 / JCM 13877): miaA (B8CIX4)
- Shewanella putrefaciens (strain CN-32 / ATCC BAA-453): miaA (A4YAL0)
- Shewanella sediminis (strain HAW-EB3): miaA1 (A8FRD4), miaA2 (A8FZE2)
- Shewanella sp. (strain ANA-3): miaA (A0KSR6)
- Shewanella sp. (strain MR-4): miaA (Q0HMP0)
- Shewanella sp. (strain MR-7): miaA (Q0HR41)
- Shewanella sp. (strain W3-18-1): miaA (A1RFR6)
- Shewanella woodyi (strain ATCC 51908 / MS32): miaA (B1KHU9)
- Shigella boydii serotype 18 (strain CDC 3083-94 / BS512): miaA (B2TY46)
- Shigella boydii serotype 4 (strain Sb227): miaA (Q31TA1)
- Shigella dysenteriae serotype 1 (strain Sd197): miaA (Q328F0)
- Shigella flexneri: miaA (P59197)
- Shigella flexneri serotype 5b (strain 8401): miaA (Q0SXB1)
- Shigella sonnei (strain Ss046): miaA (Q3YUH2)
- Shouchella clausii (strain KSM-K16) (Alkalihalobacillus clausii): miaA (Q5WFY6)
- Sinorhizobium medicae (strain WSM419) (Ensifer medicae): miaA (A6UB14)
- Sodalis glossinidius (strain morsitans): miaA (Q2NW64)
- Solibacter usitatus (strain Ellin6076): miaA (Q029I5)
- Sorangium cellulosum (strain So ce56) (Polyangium cellulosum (strain So ce56)): miaA (A9G9R0)
- Sphingopyxis alaskensis (strain DSM 13593 / LMG 18877 / RB2256) (Sphingomonas alaskensis): miaA (Q1GT40)
- Staphylococcus aureus (strain COL): miaA (Q5HGC9)
- Staphylococcus aureus (strain JH1): miaA (A6U1C1)
- Staphylococcus aureus (strain JH9): miaA (A5ISI5)
- Staphylococcus aureus (strain MRSA252): miaA (Q6GHD2)
- Staphylococcus aureus (strain MSSA476): miaA (Q6G9R0)
- Staphylococcus aureus (strain MW2): miaA (P65356)
- Staphylococcus aureus (strain Mu3 / ATCC 700698): miaA (A7X1U8)
- Staphylococcus aureus (strain Mu50 / ATCC 700699): miaA (P65354)
- Staphylococcus aureus (strain N315): miaA (P65355)
- Staphylococcus aureus (strain NCTC 8325 / PS 47): miaA (Q2FYZ2)
- Staphylococcus aureus (strain Newman): miaA (A6QGK1)
- Staphylococcus aureus (strain USA300 / TCH1516): miaA (A8Z1X3)
- Staphylococcus aureus (strain USA300): miaA (Q2FHD6)
- Staphylococcus aureus (strain bovine RF122 / ET3-1): miaA (Q2YXR3)
- Staphylococcus carnosus (strain TM300): miaA (B9DPA1)
- Staphylococcus epidermidis (strain ATCC 12228 / FDA PCI 1200): miaA (Q8CQL3)
- Staphylococcus epidermidis (strain ATCC 35984 / DSM 28319 / BCRC 17069 / CCUG 31568 / BM 3577 / RP62A): miaA (Q5HPN8)
- Staphylococcus haemolyticus (strain JCSC1435): miaA (Q4L610)
- Staphylococcus saprophyticus subsp. saprophyticus (strain ATCC 15305 / DSM 20229 / NCIMB 8711 / NCTC 7292 / S-41): miaA (Q49X96)
- Stenotrophomonas maltophilia (strain K279a): miaA (B2FL25)
- Stenotrophomonas maltophilia (strain R551-3): miaA (B4SRA4)
- Streptococcus agalactiae serotype III (strain NEM316): miaA (Q8E4V8)
- Streptococcus agalactiae serotype Ia (strain ATCC 27591 / A909 / CDC SS700): miaA (Q3K0P1)
- Streptococcus agalactiae serotype V (strain ATCC BAA-611 / 2603 V/R): miaA (Q8CX09)
- Streptococcus equi subsp. equi (strain 4047): miaA (C0MAN2)
- Streptococcus equi subsp. zooepidemicus (strain H70): miaA (C0MDJ6)
- Streptococcus equi subsp. zooepidemicus (strain MGCS10565): miaA (B4U3M4)
- Streptococcus gordonii (strain Challis / ATCC 35105 / BCRC 15272 / CH1 / DL1 / V288): miaA (A8AWX1)
- Streptococcus mutans serotype c (strain ATCC 700610 / UA159): miaA (Q8DT87)
- Streptococcus pneumoniae (strain ATCC 700669 / Spain 23F-1): miaA (B8ZMQ3)
- Streptococcus pneumoniae (strain ATCC BAA-255 / R6): miaA (Q8CWS7)
- Streptococcus pneumoniae (strain CGSP14): miaA (B2IMY5)
- Streptococcus pneumoniae (strain Hungary19A-6): miaA (B1IAK9)
- Streptococcus pneumoniae (strain P1031): miaA (C1CJD7)
- Streptococcus pneumoniae (strain Taiwan19F-14): miaA (C1CQE9)
- Streptococcus pneumoniae serotype 19F (strain G54): miaA (B5E2R3)
- Streptococcus pneumoniae serotype 2 (strain D39 / NCTC 7466): miaA (Q04LL6)
- Streptococcus pneumoniae serotype 4 (strain ATCC BAA-334 / TIGR4): miaA (Q97RW5)
- Streptococcus pyogenes serotype M1: miaA (Q9A059)
- Streptococcus pyogenes serotype M12 (strain MGAS2096): miaA (Q1JC62)
- Streptococcus pyogenes serotype M12 (strain MGAS9429): miaA (Q1JM45)
- Streptococcus pyogenes serotype M18 (strain MGAS8232): miaA (P65358)
- Streptococcus pyogenes serotype M2 (strain MGAS10270): miaA (Q1JH90)
- Streptococcus pyogenes serotype M28 (strain MGAS6180): miaA (Q48TZ1)
- Streptococcus pyogenes serotype M3 (strain ATCC BAA-595 / MGAS315): miaA (P0DC32)
- Streptococcus pyogenes serotype M3 (strain SSI-1): miaA (P0DC33)
- Streptococcus pyogenes serotype M4 (strain MGAS10750): miaA (Q1J708)
- Streptococcus pyogenes serotype M49 (strain NZ131): miaA (B5XL33)
- Streptococcus pyogenes serotype M5 (strain Manfredo): miaA (A2REY5)
- Streptococcus pyogenes serotype M6 (strain ATCC BAA-946 / MGAS10394): miaA (Q5XCI0)
- Streptococcus sanguinis (strain SK36): miaA (A3CNS2)
- Streptococcus suis (strain 05ZYH33): miaA (A4VVZ3)
- Streptococcus suis (strain 98HAH33): miaA (A4W2A2)
- Streptococcus thermophilus (strain ATCC BAA-250 / LMG 18311): miaA (Q5M430)
- Streptococcus thermophilus (strain ATCC BAA-491 / LMD-9): miaA (Q03KD9)
- Streptococcus thermophilus (strain CNRZ 1066): miaA (Q5LZH6)
- Streptococcus uberis (strain ATCC BAA-854 / 0140J): miaA (B9DUP8)
- Streptomyces avermitilis (strain ATCC 31267 / DSM 46492 / JCM 5070 / NBRC 14893 / NCIMB 12804 / NRRL 8165 / MA-4680): miaA (Q82KC8)
- Streptomyces coelicolor (strain ATCC BAA-471 / A3(2) / M145): miaA (O69967)
- Streptomyces griseus subsp. griseus (strain JCM 4626 / CBS 651.72 / NBRC 13350 / KCC S-0626 / ISP 5235): miaA (B1VXU2)
- Stutzerimonas stutzeri (strain A1501) (Pseudomonas stutzeri): miaA (A4VQP1)
- Sulfurihydrogenibium sp. (strain YO3AOP1): miaA (B2VAE4)
- Sulfurimonas denitrificans (strain ATCC 33889 / DSM 1251) (Thiomicrospira denitrificans (strain ATCC 33889 / DSM 1251)): miaA (Q30PJ5)
- Sulfurovum sp. (strain NBC37-1): miaA (A6QCE8)
- Symbiobacterium thermophilum (strain DSM 24528 / JCM 14929 / IAM 14863 / T): miaA (Q67NL1)
- Synechococcus elongatus (strain ATCC 33912 / PCC 7942 / FACHB-805) (Anacystis nidulans R2): miaA (Q8GIT6)
- Synechococcus sp. (strain ATCC 27144 / PCC 6301 / SAUG 1402/1) (Anacystis nidulans): miaA (Q5N1L4)
- Synechococcus sp. (strain CC9311): miaA (Q0IDZ4)
- Synechococcus sp. (strain CC9605): miaA (Q3ANG7)
- Synechococcus sp. (strain CC9902): miaA (Q3B0M1)
- Synechococcus sp. (strain JA-2-3B'a(2-13)) (Cyanobacteria bacterium Yellowstone B-Prime): miaA (Q2JK09)
- Synechococcus sp. (strain JA-3-3Ab) (Cyanobacteria bacterium Yellowstone A-Prime): miaA (Q2JY05)
- Synechococcus sp. (strain RCC307): miaA (A5GQ35)
- Synechococcus sp. (strain WH7803): miaA (A5GI07)
- Synechocystis sp. (strain ATCC 27184 / PCC 6803 / Kazusa): miaA (P74040)
- Syntrophobacter fumaroxidans (strain DSM 10017 / MPOB): miaA (A0LJK3)
- Syntrophomonas wolfei subsp. wolfei (strain DSM 2245B / Goettingen): miaA (Q0AYB0)
- Syntrophotalea carbinolica (strain DSM 2380 / NBRC 103641 / GraBd1) (Pelobacter carbinolicus): miaA1 (Q3A503), miaA2 (Q39ZX2)
- Syntrophus aciditrophicus (strain SB): miaA1 (Q2LTI8), miaA2 (Q2LUR0)
- Thermoanaerobacter pseudethanolicus (strain ATCC 33223 / 39E) (Clostridium thermohydrosulfuricum): miaA (B0K9L7)
- Thermoanaerobacter sp. (strain X514): miaA (B0K1A4)
- Thermobifida fusca (strain YX): miaA (Q47RR4)
- Thermodesulfovibrio yellowstonii (strain ATCC 51303 / DSM 11347 / YP87): miaA (B5YK93)
- Thermomicrobium roseum (strain ATCC 27502 / DSM 5159 / P-2): miaA (B9L505)
- Thermosipho africanus (strain TCF52B): miaA (B7IDS3)
- Thermosipho melanesiensis (strain DSM 12029 / CIP 104789 / BI429): miaA (A6LMU4)
- Thermosynechococcus vestitus (strain NIES-2133 / IAM M-273 / BP-1): miaA (Q8CWM5)
- Thermotoga maritima (strain ATCC 43589 / DSM 3109 / JCM 10099 / NBRC 100826 / MSB8): miaA (Q9WYZ5)
- Thermotoga neapolitana (strain ATCC 49049 / DSM 4359 / NBRC 107923 / NS-E): miaA (B9KBC5)
- Thermotoga petrophila (strain ATCC BAA-488 / DSM 13995 / JCM 10881 / RKU-1): miaA (A5IJP9)
- Thermotoga sp. (strain RQ2): miaA (B1L8X0)
- Thermus thermophilus (strain ATCC 27634 / DSM 579 / HB8): miaA (Q5SKS1)
- Thermus thermophilus (strain ATCC BAA-163 / DSM 7039 / HB27): miaA (Q72L59)
- Thioalkalivibrio sulfidiphilus (strain HL-EbGR7): miaA (B8GNC6)
- Thiobacillus denitrificans (strain ATCC 25259 / T1): miaA (Q3SIR0)
- Tolumonas auensis (strain DSM 9187 / NBRC 110442 / TA 4): miaA (C4L9N0)
- Treponema denticola (strain ATCC 35405 / DSM 14222 / CIP 103919 / JCM 8153 / KCTC 15104): miaA1 (Q73RN1), miaA2 (Q73MR1)
- Treponema pallidum (strain DSM 117211 / Nichols): miaA (O83644)
- Treponema pallidum subsp. pallidum (strain SS14): miaA (B2S3M6)
- Trichlorobacter lovleyi (strain ATCC BAA-1151 / DSM 17278 / SZ) (Geobacter lovleyi): miaA1 (B3E5Z1), miaA2 (B3E590)
- Trichodesmium erythraeum (strain IMS101): miaA (Q10XN7)
- Trichormus variabilis (strain ATCC 29413 / PCC 7937) (Anabaena variabilis): miaA (Q3MA53)
- Tropheryma whipplei (strain TW08/27) (Whipple's bacillus): miaA (Q820Y7)
- Tropheryma whipplei (strain Twist) (Whipple's bacillus): miaA (Q820X9)
- Verminephrobacter eiseniae (strain EF01-2): miaA (A1WQM5)
- Vesicomyosocius okutanii subsp. Calyptogena okutanii (strain HA): miaA (A5CW57)
- Vibrio atlanticus (strain LGP32) (Vibrio splendidus (strain Mel32)): miaA (B7VI54)
- Vibrio campbellii (strain ATCC BAA-1116): miaA (A7MX77)
- Vibrio cholerae serotype O1 (strain ATCC 39315 / El Tor Inaba N16961): miaA (Q9KV12)
- Vibrio cholerae serotype O1 (strain ATCC 39541 / Classical Ogawa 395 / O395): miaA (A5F3L6)
- Vibrio cholerae serotype O1 (strain M66-2): miaA (C3LR78)
- Vibrio parahaemolyticus serotype O3:K6 (strain RIMD 2210633): miaA (Q87L06)
- Vibrio vulnificus (strain CMCP6): miaA (Q8CWK9)
- Vibrio vulnificus (strain YJ016): miaA (Q7M7I8)
- Wigglesworthia glossinidia brevipalpis: miaA (Q8D318)
- Wolbachia pipientis subsp. Culex pipiens (strain wPip): miaA (B3CNB0)
- Wolbachia pipientis wMel: miaA (Q73GV7)
- Wolbachia sp. subsp. Brugia malayi (strain TRS): miaA (Q5GS00)
- Wolbachia sp. subsp. Drosophila simulans (strain wRi): miaA (C0R3P3)
- Wolinella succinogenes (strain ATCC 29543 / DSM 1740 / CCUG 13145 / JCM 31913 / LMG 7466 / NCTC 11488 / FDC 602W) (Vibrio succinogenes): miaA (Q7M800)
- Xanthobacter versatilis: miaA (A7IFW1)
- Xanthomonas campestris pv. campestris (strain 8004): miaA (Q4UTQ7)
- Xanthomonas campestris pv. campestris (strain ATCC 33913 / DSM 3586 / NCPPB 528 / LMG 568 / P 25): miaA (Q8P9X8)
- Xanthomonas campestris pv. campestris (strain B100): miaA (B0RTZ0)
- Xanthomonas citri pv. citri (strain 306): miaA (Q8PLQ5)
- Xanthomonas euvesicatoria pv. vesicatoria (strain 85-10) (Xanthomonas campestris pv. vesicatoria): miaA (Q3BUR5)
- Xanthomonas oryzae pv. oryzae (strain KACC10331 / KXO85): miaA (Q5GYM0)
- Xanthomonas oryzae pv. oryzae (strain MAFF 311018): miaA (Q2P1M3)
- Xanthomonas oryzae pv. oryzae (strain PXO99A): miaA (B2SUC1)
- Xylella fastidiosa (strain 9a5c): miaA (Q9PH56)
- Xylella fastidiosa (strain M12): miaA (B0U1E8)
- Xylella fastidiosa (strain M23): miaA (B2I692)
- Xylella fastidiosa (strain Temecula1 / ATCC 700964): miaA (Q87F70)
- Yersinia enterocolitica serotype O:8 / biotype 1B (strain NCTC 13174 / 8081): miaA (A1JIR4)
- Yersinia pestis: miaA (Q8ZIW3)
- Yersinia pestis (strain Pestoides F): miaA (A4TRP0)
- Yersinia pestis bv. Antiqua (strain Angola): miaA (A9QYN2)
- Yersinia pestis bv. Antiqua (strain Antiqua): miaA (Q1C0Z9)
- Yersinia pestis bv. Antiqua (strain Nepal516): miaA (Q1CEF4)
- Yersinia pseudotuberculosis serotype I (strain IP32953): miaA (Q66FB6)
- Yersinia pseudotuberculosis serotype IB (strain PB1/+): miaA (B2K203)
- Yersinia pseudotuberculosis serotype O:1b (strain IP 31758): miaA (A7FMY0)
- Yersinia pseudotuberculosis serotype O:3 (strain YPIII): miaA (B1JMP0)
- Zymomonas mobilis subsp. mobilis (strain ATCC 31821 / ZM4 / CP4): miaA (Q9X5G1)
